Gal3st2 (MGI:MGI:2685834)
Organism: Mus musculus
Type: Gene Ontology causal activity model

Annotated activities:
- Gal3st2 has galactose 3-O-sulfotransferase activity [PMID 15926885]
- Gal3st2 acts causally upstream of or within glycoprotein biosynthetic process [PMID 15926885]
- Gal3st2 acts causally upstream of or within sulfation [PMID 15926885]
Other statements:
- Gal3st2 (located in membrane) [PMID 15926885]